Reaction: holo-[ACP] (MNXM1091285) + a UDP-3-O-[(3R)-3-hydroxyacyl]-N-acetyl-alpha-D-glucosamine (MNXM1133687) = a (3R)-hydroxyacyl-[ACP] (MNXM1091346) + UDP-N-acetyl-alpha-D-glucosamine (MNXM1104529)
Not balanced or not checked.

The same reaction in each source database:
- Rhea: a (3R)-hydroxyacyl-[ACP] + UDP-N-acetyl-alpha-D-glucosamine = a UDP-3-O-[(3R)-3-hydroxyacyl]-N-acetyl-alpha-D-glucosamine + holo-[ACP]

Names: acyl-[acyl-carrier-protein]--UDP-N-acetylglucosamine O-acyltransferase
EC numbers: 2.3.1.129 (acyl-[acyl-carrier-protein]--UDP-N-acetylglucosamine O-acyltransferase)
Source identifiers: Rhea 67812
MetaNetX MNXR200992
